EC 1.13.11.94: 4-vinylguaiacol dioxygenase

Reaction catalysed:
- 2-methoxy-4-vinylphenol + O2 = vanillin + formaldehyde
- 4-vinylphenol + O2 = 4-hydroxybenzaldehyde + formaldehyde
Other names: aromatic dioxygenase
Comments:
- The enzyme was isolated from the bacterium Caulobacter segnis and the fungus Thermothelomyces thermophilus.
- It is used as an economic option in lignin degradation since it does not require a cofactor.
Class: Oxidoreductases (EC 1.-.-.-) > Acting on single donors with incorporation of molecular oxygen (oxygenases). The oxygen incorporated need not be derived from O2 (EC 1.13.-.-) > With incorporation of two atoms of oxygen (EC 1.13.11.-)
Rhea reactions: 2-methoxy-4-vinylphenol + O2 = vanillin + formaldehyde (RHEA:80559); 4-vinylphenol + O2 = 4-hydroxybenzaldehyde + formaldehyde (RHEA:80571)
Cofactors recorded on its proteins: Fe(2+) (1)

Swiss-Prot proteins (1 in 1 organisms):
- Thermothelomyces thermophilus (strain ATCC 42464 / BCRC 31852 / DSM 1799) (Sporotrichum thermophile): MYCTH_2309496 (G2QIL8)
